(S)-2-(Hydroxymethyl)glutarate (cpd15096) in ModelSEED biochemistry

formula C6H8O5, charge -2, mass 160.0; SMILES O=C([O-])CC[C@@H](CO)C(=O)[O-]; InChIKey XPQIPNORJZZYPV-BYPYZUCNSA-L

Synonyms: (2S)-2-(hydroxymethyl)pentanedioate; (S)-2-hydroxymethylglutarate

KEGG C16390; MetaCyc CPD-9438; ChEBI 180543

Formed in:
- NADH + H+ + 2-Formylglutarate <=> NAD + (S)-2-(Hydroxymethyl)glutarate (rxn07775, EC 1.1.1.291)
Consumed in:
- (S)-2-(Hydroxymethyl)glutarate <=> H2O + 2-Methyleneglutarate (rxn07776)